(GlcNAc)2 (Man)1 (PP-Dol)1
KEGG glycan G00003

Properties:
* Mass: 568.5 (PP-Dol)
* Composition: (GlcNAc)2 (Man)1 (PP-Dol)1

Pathways:
* N-Glycan biosynthesis (map00510)
* Metabolic pathways (map01100)

Modules:
* N-glycan precursor biosynthesis (M00055)

Comment:
* Same as: C05860
